Curated chemical-gene interactions, Comparative Toxicogenomics Database (part 12 of 18)
Organism: Rattus norvegicus

- schizandrin B inhibits the reaction [the compound results in increased expression of PSME3 mRNA] (PMID 31150632)
- schizandrin B inhibits the reaction [the compound results in increased expression of PSPC1 mRNA] (PMID 31150632)
- schizandrin B inhibits the reaction [the compound results in increased expression of PSPH mRNA] (PMID 31150632)
- the compound promotes the reaction [Platelet Activating Factor binds to PTAFR protein] (PMID 18205269)
- Colforsin inhibits the reaction [the compound results in increased expression of PTCH1 mRNA] (PMID 27590029)
- hesperetin analog inhibits the reaction [the compound results in decreased expression of PTEN mRNA] (PMID 27818223)
- hesperetin analog inhibits the reaction [the compound results in decreased expression of PTEN protein] (PMID 27818223)
- schizandrin B inhibits the reaction [the compound results in decreased expression of PTGER3 mRNA] (PMID 31150632)
- schizandrin B inhibits the reaction [the compound results in increased expression of PTGES3 mRNA] (PMID 31150632)
- schizandrin B inhibits the reaction [the compound results in decreased expression of PTGR2 mRNA] (PMID 31150632)
- schizandrin B inhibits the reaction [the compound results in decreased expression of PTGR3 mRNA] (PMID 31150632)
- Aspirin inhibits the reaction [the compound results in increased expression of PTGS2 protein] (PMID 21360558)
- boldine inhibits the reaction [the compound results in increased expression of PTGS2 mRNA] (PMID 38500399)
- [the compound co-treated with Phenobarbital co-treated with Methoxamine] results in increased expression of PTGS2 protein (PMID 12500202)
- Chlorogenic Acid inhibits the reaction [the compound results in increased expression of PTGS2 mRNA] (PMID 23146752)
- Chlorogenic Acid inhibits the reaction [the compound results in increased expression of PTGS2 protein] (PMID 23146752)
- Colforsin inhibits the reaction [the compound results in increased expression of PTGS2 protein] (PMID 27590029)
- Curcumin inhibits the reaction [the compound results in increased expression of PTGS2 mRNA] (PMID 23845850)
- Ibuprofen inhibits the reaction [the compound results in increased expression of PTGS2 protein] (PMID 21360558)
- isoliquiritigenin inhibits the reaction [the compound results in increased expression of PTGS2 protein] (PMID 25450236)
- Plant Extracts inhibits the reaction [the compound results in increased expression of PTGS2 protein] (PMID 22705329)
- puerarin inhibits the reaction [the compound results in increased expression of PTGS2 protein] (PMID 24975872)
- Telmisartan inhibits the reaction [the compound results in increased expression of PTGS2 protein] (PMID 26929000)
- schizandrin B inhibits the reaction [the compound results in decreased expression of PTH1R mRNA] (PMID 31150632)
- schizandrin B inhibits the reaction [the compound results in decreased expression of PTMS mRNA] (PMID 31150632)
- schizandrin B inhibits the reaction [the compound results in increased expression of PTPN23 mRNA] (PMID 31150632)
- schizandrin B inhibits the reaction [the compound results in decreased expression of PTPRD mRNA] (PMID 31150632)
- schizandrin B inhibits the reaction [the compound results in decreased expression of PTPRF mRNA] (PMID 31150632)
- schizandrin B inhibits the reaction [the compound results in decreased expression of PTPRH mRNA] (PMID 31150632)
- schizandrin B inhibits the reaction [the compound results in increased expression of PTPRZ1 mRNA] (PMID 31150632)
- schizandrin B inhibits the reaction [the compound results in increased expression of PTRH1 mRNA] (PMID 31150632)
- schizandrin B inhibits the reaction [the compound results in increased expression of PUM3 mRNA] (PMID 31150632)
- schizandrin B inhibits the reaction [the compound results in increased expression of PUM3L1 mRNA] (PMID 31150632)
- schizandrin B inhibits the reaction [the compound results in increased expression of PUS1 mRNA] (PMID 31150632)
- schizandrin B inhibits the reaction [the compound results in increased expression of PUS3 mRNA] (PMID 31150632)
- schizandrin B inhibits the reaction [the compound results in increased expression of PUS7 mRNA] (PMID 31150632)
- schizandrin B inhibits the reaction [the compound results in increased expression of PUS7L mRNA] (PMID 31150632)
- schizandrin B inhibits the reaction [the compound results in increased expression of PVR mRNA] (PMID 31150632)
- schizandrin B inhibits the reaction [the compound results in decreased expression of PXMP2 mRNA] (PMID 31150632)
- schizandrin B inhibits the reaction [the compound results in decreased expression of PXYLP1 mRNA] (PMID 31150632)
- schizandrin B inhibits the reaction [the compound results in decreased expression of PYCR3 mRNA] (PMID 31150632)
- schizandrin B inhibits the reaction [the compound results in decreased expression of PZP mRNA] (PMID 31150632)
- schizandrin B inhibits the reaction [the compound results in decreased expression of QDPR mRNA] (PMID 31150632)
- schizandrin B inhibits the reaction [the compound results in decreased expression of QPRT mRNA] (PMID 31150632)
- schizandrin B inhibits the reaction [the compound results in increased expression of QSOX2 mRNA] (PMID 31150632)
- schizandrin B inhibits the reaction [the compound results in increased expression of QTRT1 mRNA] (PMID 31150632)
- schizandrin B inhibits the reaction [the compound results in increased expression of QTRT2 mRNA] (PMID 31150632)
- schizandrin B inhibits the reaction [the compound results in decreased expression of R3HDM4 mRNA] (PMID 31150632)
- schizandrin B inhibits the reaction [the compound results in decreased expression of RAB11FIP4 mRNA] (PMID 31150632)
- schizandrin B inhibits the reaction [the compound results in increased expression of RAB24 mRNA] (PMID 31150632)
- schizandrin B inhibits the reaction [the compound results in decreased expression of RAB29 mRNA] (PMID 31150632)
- schizandrin B inhibits the reaction [the compound results in decreased expression of RAB3A mRNA] (PMID 31150632)
- schizandrin B inhibits the reaction [the compound results in decreased expression of RAB40B mRNA] (PMID 31150632)
- schizandrin B inhibits the reaction [the compound results in increased expression of RAB5AL1 mRNA] (PMID 31150632)
- schizandrin B inhibits the reaction [the compound results in increased expression of RAB6A mRNA] (PMID 31150632)
- Melatonin inhibits the reaction [the compound results in decreased expression of RAB7A protein] (PMID 26882442)
- schizandrin B inhibits the reaction [the compound results in increased expression of RAD17 mRNA] (PMID 31150632)
- schizandrin B inhibits the reaction [the compound results in increased expression of RAD18 mRNA] (PMID 31150632)
- schizandrin B inhibits the reaction [the compound results in decreased expression of RAD51D mRNA] (PMID 31150632)
- schizandrin B inhibits the reaction [the compound results in increased expression of RAE1 mRNA] (PMID 31150632)
- schizandrin B inhibits the reaction [the compound results in increased expression of RAI14 mRNA] (PMID 31150632)
- schizandrin B inhibits the reaction [the compound results in increased expression of RAN mRNA] (PMID 31150632)
- schizandrin B inhibits the reaction [the compound results in increased expression of RANBP1 mRNA] (PMID 31150632)
- schizandrin B inhibits the reaction [the compound results in increased expression of RANGAP1 mRNA] (PMID 31150632)
- schizandrin B inhibits the reaction [the compound results in increased expression of RAP2B mRNA] (PMID 31150632)
- schizandrin B inhibits the reaction [the compound results in decreased expression of RAPGEF4 mRNA] (PMID 31150632)
- schizandrin B inhibits the reaction [the compound results in decreased expression of RARRES2 mRNA] (PMID 31150632)
- schizandrin B inhibits the reaction [the compound results in increased expression of RARS1 mRNA] (PMID 31150632)
- schizandrin B inhibits the reaction [the compound results in increased expression of RASA2 mRNA] (PMID 31150632)
- schizandrin B inhibits the reaction [the compound results in increased expression of RASL11B mRNA] (PMID 31150632)
- schizandrin B inhibits the reaction [the compound results in increased expression of RASL2-9 mRNA] (PMID 31150632)
- schizandrin B inhibits the reaction [the compound results in increased expression of RBBP5 mRNA] (PMID 31150632)
- schizandrin B inhibits the reaction [the compound results in decreased expression of RBBP9 mRNA] (PMID 31150632)
- schizandrin B inhibits the reaction [the compound results in decreased expression of RBFA mRNA] (PMID 31150632)
- schizandrin B inhibits the reaction [the compound results in decreased expression of RBKS mRNA] (PMID 31150632)
- schizandrin B inhibits the reaction [the compound results in decreased expression of RBL2 mRNA] (PMID 31150632)
- schizandrin B inhibits the reaction [the compound results in increased expression of RBM15B mRNA] (PMID 31150632)
- schizandrin B inhibits the reaction [the compound results in increased expression of RBM17 mRNA] (PMID 31150632)
- schizandrin B inhibits the reaction [the compound results in increased expression of RBM19 mRNA] (PMID 31150632)
- schizandrin B inhibits the reaction [the compound results in decreased expression of RBM47 mRNA] (PMID 31150632)
- schizandrin B inhibits the reaction [the compound results in increased expression of RBPJL2 mRNA] (PMID 31150632)
- schizandrin B inhibits the reaction [the compound results in decreased expression of RCBTB1 mRNA] (PMID 31150632)
- schizandrin B inhibits the reaction [the compound results in decreased expression of RCBTB2 mRNA] (PMID 31150632)
- schizandrin B inhibits the reaction [the compound results in increased expression of RCC2 mRNA] (PMID 31150632)
- schizandrin B inhibits the reaction [the compound results in increased expression of RCN1 mRNA] (PMID 31150632)
- schizandrin B inhibits the reaction [the compound results in decreased expression of RDH7 mRNA] (PMID 31150632)
- schizandrin B inhibits the reaction [the compound results in decreased expression of REG4 mRNA] (PMID 31150632)
- schizandrin B inhibits the reaction [the compound results in increased expression of REL mRNA] (PMID 31150632)
- [alogliptin co-treated with taxifolin] inhibits the reaction [[Diethylnitrosamine co-treated with the compound] results in increased expression of RELA protein] (PMID 33840231)
- alogliptin inhibits the reaction [[Diethylnitrosamine co-treated with the compound] results in increased expression of RELA protein] (PMID 33840231)
- Carvedilol inhibits the reaction [the compound results in increased phosphorylation of RELA protein] (PMID 30254303)
- Colforsin inhibits the reaction [the compound results in increased expression of RELA protein] (PMID 27590029)
- [Diethylnitrosamine co-treated with the compound] results in increased expression of RELA protein (PMID 33840231)
- Ellagic Acid inhibits the reaction [the compound results in increased expression of RELA protein] (PMID 35236242)
- Ketoconazole inhibits the reaction [the compound results in increased expression of RELA protein] (PMID 31168027)
- Limonene inhibits the reaction [the compound results in increased expression of RELA protein] (PMID 29251412)
- [Methionine co-treated with Betaine co-treated with Choline co-treated with Folic Acid] inhibits the reaction [the compound results in increased expression of RELA protein] (PMID 39736447)
- perfluorooctane sulfonic acid promotes the reaction [the compound results in increased expression of RELA protein] (PMID 34990082)
- puerarin inhibits the reaction [the compound affects the localization of RELA protein] (PMID 24975872)
- saikosaponin D inhibits the reaction [the compound results in increased expression of RELA protein] (PMID 17278221)
- schizandrin B inhibits the reaction [the compound results in increased expression of RELA mRNA] (PMID 31150632)
- taxifolin inhibits the reaction [[Diethylnitrosamine co-treated with the compound] results in increased expression of RELA protein] (PMID 33840231)
- Telmisartan inhibits the reaction [the compound results in increased expression of RELA protein] (PMID 26929000)
- Thalidomide inhibits the reaction [the compound results in increased expression of RELA mRNA] (PMID 17030452)
- Thalidomide inhibits the reaction [the compound results in increased expression of RELA protein] (PMID 16943688, 17030452)
- theanine inhibits the reaction [the compound results in increased expression of RELA protein] (PMID 25852135)
- Thioctic Acid inhibits the reaction [the compound results in increased expression of RELA mRNA] (PMID 29233029)
- schizandrin B inhibits the reaction [the compound results in increased expression of RELB mRNA] (PMID 31150632)
- schizandrin B inhibits the reaction [the compound results in increased expression of REPS1 mRNA] (PMID 31150632)
- schizandrin B inhibits the reaction [the compound results in decreased expression of REPS2 mRNA] (PMID 31150632)
- schizandrin B inhibits the reaction [the compound results in increased expression of REST mRNA] (PMID 31150632)
- schizandrin B inhibits the reaction [the compound results in decreased expression of REV1 mRNA] (PMID 31150632)
- schizandrin B inhibits the reaction [the compound results in decreased expression of RFC1 mRNA] (PMID 31150632)
- schizandrin B inhibits the reaction [the compound results in decreased expression of RFC2 mRNA] (PMID 31150632)
- schizandrin B inhibits the reaction [the compound results in decreased expression of RFESD mRNA] (PMID 31150632)
- schizandrin B inhibits the reaction [the compound results in decreased expression of RFX7 mRNA] (PMID 31150632)
- schizandrin B inhibits the reaction [the compound results in decreased expression of RFXANK mRNA] (PMID 31150632)
- schizandrin B inhibits the reaction [the compound results in decreased expression of RGD1309362 mRNA] (PMID 31150632)
- schizandrin B inhibits the reaction [the compound results in decreased expression of RGD1559600 mRNA] (PMID 31150632)
- schizandrin B inhibits the reaction [the compound results in decreased expression of RGD1562699 mRNA] (PMID 31150632)
- schizandrin B inhibits the reaction [the compound results in increased expression of RGD1563049 mRNA] (PMID 31150632)
- schizandrin B inhibits the reaction [the compound results in increased expression of RGD1564480 mRNA] (PMID 31150632)
- schizandrin B inhibits the reaction [the compound results in decreased expression of RGN mRNA] (PMID 31150632)
- schizandrin B inhibits the reaction [the compound results in increased expression of RGS2 mRNA] (PMID 31150632)
- schizandrin B inhibits the reaction [the compound results in decreased expression of RGS3 mRNA] (PMID 31150632)
- schizandrin B inhibits the reaction [the compound results in increased expression of RHBDD1 mRNA] (PMID 31150632)
- schizandrin B inhibits the reaction [the compound results in increased expression of RHBDF2 mRNA] (PMID 31150632)
- schizandrin B inhibits the reaction [the compound results in decreased expression of RHOBTB1 mRNA] (PMID 31150632)
- schizandrin B inhibits the reaction [the compound results in decreased expression of RHOBTB2 mRNA] (PMID 31150632)
- schizandrin B inhibits the reaction [the compound results in increased expression of RHOQ mRNA] (PMID 31150632)
- Drugs, Chinese Herbal inhibits the reaction [the compound affects the expression of RIDA protein] (PMID 16613267)
- schizandrin B inhibits the reaction [the compound results in decreased expression of RILP mRNA] (PMID 31150632)
- schizandrin B inhibits the reaction [the compound results in increased expression of RIOK2 mRNA] (PMID 31150632)
- schizandrin B inhibits the reaction [the compound results in increased expression of RIOK3 mRNA] (PMID 31150632)
- schizandrin B inhibits the reaction [the compound results in decreased expression of RMDN1 mRNA] (PMID 31150632)
- schizandrin B inhibits the reaction [the compound results in decreased expression of RMDN2 mRNA] (PMID 31150632)
- schizandrin B inhibits the reaction [the compound results in decreased expression of RNASE4 mRNA] (PMID 31150632)
- schizandrin B inhibits the reaction [the compound results in decreased expression of RNASEH2A mRNA] (PMID 31150632)
- schizandrin B inhibits the reaction [the compound results in decreased expression of RNASEH2C mRNA] (PMID 31150632)
- schizandrin B inhibits the reaction [the compound results in decreased expression of RNASEK mRNA] (PMID 31150632)
- schizandrin B inhibits the reaction [the compound results in increased expression of RND1 mRNA] (PMID 31150632)
- schizandrin B inhibits the reaction [the compound results in decreased expression of RND2 mRNA] (PMID 31150632)
- schizandrin B inhibits the reaction [the compound results in increased expression of RNF10 mRNA] (PMID 31150632)
- schizandrin B inhibits the reaction [the compound results in increased expression of RNF11 mRNA] (PMID 31150632)
- schizandrin B inhibits the reaction [the compound results in decreased expression of RNF128 mRNA] (PMID 31150632)
- schizandrin B inhibits the reaction [the compound results in decreased expression of RNF135 mRNA] (PMID 31150632)
- schizandrin B inhibits the reaction [the compound results in increased expression of RNF138 mRNA] (PMID 31150632)
- schizandrin B inhibits the reaction [the compound results in decreased expression of RNF14 mRNA] (PMID 31150632)
- schizandrin B inhibits the reaction [the compound results in decreased expression of RNF141 mRNA] (PMID 31150632)
- schizandrin B inhibits the reaction [the compound results in decreased expression of RNF152 mRNA] (PMID 31150632)
- schizandrin B inhibits the reaction [the compound results in decreased expression of RNF170 mRNA] (PMID 31150632)
- schizandrin B inhibits the reaction [the compound results in decreased expression of RNF214 mRNA] (PMID 31150632)
- schizandrin B inhibits the reaction [the compound results in increased expression of RNF4 mRNA] (PMID 31150632)
- schizandrin B inhibits the reaction [the compound results in decreased expression of RNF43 mRNA] (PMID 31150632)
- schizandrin B inhibits the reaction [the compound results in increased expression of RNMT mRNA] (PMID 31150632)
- schizandrin B inhibits the reaction [the compound results in increased expression of RNPS1 mRNA] (PMID 31150632)
- Y 27632 inhibits the reaction [the compound results in increased expression of ROCK2 mRNA] (PMID 30783172)
- schizandrin B inhibits the reaction [the compound results in decreased expression of ROGDI mRNA] (PMID 31150632)
- schizandrin B inhibits the reaction [the compound results in decreased expression of ROR2 mRNA] (PMID 31150632)
- schizandrin B inhibits the reaction [the compound results in decreased expression of RPA1 mRNA] (PMID 31150632)
- schizandrin B inhibits the reaction [the compound results in increased expression of RPA2 mRNA] (PMID 31150632)
- schizandrin B inhibits the reaction [the compound results in increased expression of RPF1 mRNA] (PMID 31150632)
- schizandrin B inhibits the reaction [the compound results in increased expression of RPF2 mRNA] (PMID 31150632)
- schizandrin B inhibits the reaction [the compound results in increased expression of RPL22L1 mRNA] (PMID 31150632)
- schizandrin B inhibits the reaction [the compound results in increased expression of RPP38 mRNA] (PMID 31150632)
- schizandrin B inhibits the reaction [the compound results in increased expression of RRAS2 mRNA] (PMID 31150632)
- schizandrin B inhibits the reaction [the compound results in increased expression of RRN3 mRNA] (PMID 31150632)
- schizandrin B inhibits the reaction [the compound results in increased expression of RRP1 mRNA] (PMID 31150632)
- schizandrin B inhibits the reaction [the compound results in increased expression of RRP12 mRNA] (PMID 31150632)
- schizandrin B inhibits the reaction [the compound results in increased expression of RRP15 mRNA] (PMID 31150632)
- schizandrin B inhibits the reaction [the compound results in increased expression of RRP7A mRNA] (PMID 31150632)
- schizandrin B inhibits the reaction [the compound results in increased expression of RRP8 mRNA] (PMID 31150632)
- schizandrin B inhibits the reaction [the compound results in increased expression of RRP9 mRNA] (PMID 31150632)
- schizandrin B inhibits the reaction [the compound results in increased expression of RSAD1 mRNA] (PMID 31150632)
- schizandrin B inhibits the reaction [the compound results in increased expression of RSL1D1 mRNA] (PMID 31150632)
- schizandrin B inhibits the reaction [the compound results in increased expression of RSL24D1 mRNA] (PMID 31150632)
- schizandrin B inhibits the reaction [the compound results in decreased expression of RSRP1 mRNA] (PMID 31150632)
- schizandrin B inhibits the reaction [the compound results in decreased expression of RT1-S3 mRNA] (PMID 31150632)
- schizandrin B inhibits the reaction [the compound results in decreased expression of RT1-T24-3 mRNA] (PMID 31150632)
- schizandrin B inhibits the reaction [the compound results in decreased expression of RTL8A mRNA] (PMID 31150632)
- schizandrin B inhibits the reaction [the compound results in decreased expression of RTP3 mRNA] (PMID 31150632)
- schizandrin B inhibits the reaction [the compound results in decreased expression of RTP4 mRNA] (PMID 31150632)
- schizandrin B inhibits the reaction [the compound results in increased expression of RUNX1 mRNA] (PMID 31150632)
- FR 167653 inhibits the reaction [the compound results in increased expression of RUNX2 mRNA] (PMID 17334410)
- schizandrin B inhibits the reaction [the compound results in decreased expression of RUP2 mRNA] (PMID 31150632)
- schizandrin B inhibits the reaction [the compound results in increased expression of RUVBL1 mRNA] (PMID 31150632)
- schizandrin B inhibits the reaction [the compound results in increased expression of RUVBL2 mRNA] (PMID 31150632)
- schizandrin B inhibits the reaction [the compound results in decreased expression of RXRA mRNA] (PMID 31150632)
- schizandrin B inhibits the reaction [the compound results in decreased expression of RXRG mRNA] (PMID 31150632)
- schizandrin B inhibits the reaction [the compound results in increased expression of S100A10 mRNA] (PMID 31150632)
- schizandrin B inhibits the reaction [the compound results in increased expression of S100A11 mRNA] (PMID 31150632)
- schizandrin B inhibits the reaction [the compound results in decreased expression of S1PR1 mRNA] (PMID 31150632)
- schizandrin B inhibits the reaction [the compound results in increased expression of SAC3D1 mRNA] (PMID 31150632)
- schizandrin B inhibits the reaction [the compound results in increased expression of SAMD4A mRNA] (PMID 31150632)
- schizandrin B inhibits the reaction [the compound results in increased expression of SAMD4B mRNA] (PMID 31150632)
- schizandrin B inhibits the reaction [the compound results in decreased expression of SAMD9L mRNA] (PMID 31150632)
- schizandrin B inhibits the reaction [the compound results in decreased expression of SARDH mRNA] (PMID 31150632)
- schizandrin B inhibits the reaction [the compound results in increased expression of SARS1 mRNA] (PMID 31150632)
- schizandrin B inhibits the reaction [the compound results in decreased expression of SAT2 mRNA] (PMID 31150632)
- schizandrin B inhibits the reaction [the compound results in decreased expression of SBK1 mRNA] (PMID 31150632)
- schizandrin B inhibits the reaction [the compound results in decreased expression of SCARB1 mRNA] (PMID 31150632)
- schizandrin B inhibits the reaction [the compound results in decreased expression of SCCPDH mRNA] (PMID 31150632)
- 1,3,7,9-tetramethyluric acid inhibits the reaction [[Dietary Fats co-treated with Ethanol co-treated with the compound] results in increased expression of SCD mRNA] (PMID 35872049)
- [Dietary Fats co-treated with Ethanol co-treated with the compound] results in increased expression of SCD mRNA (PMID 35872049)
- Y 27632 inhibits the reaction [the compound results in increased expression of SCN7A mRNA] (PMID 13678700)
- schizandrin B inhibits the reaction [the compound results in decreased expression of SCP2 mRNA] (PMID 31150632)
- schizandrin B inhibits the reaction [the compound results in decreased expression of SCPEP1 mRNA] (PMID 31150632)
- schizandrin B inhibits the reaction [the compound results in decreased expression of SCRN2 mRNA] (PMID 31150632)
- schizandrin B inhibits the reaction [the compound results in increased expression of SDAD1 mRNA] (PMID 31150632)
- schizandrin B inhibits the reaction [the compound results in decreased expression of SDC2 mRNA] (PMID 31150632)
- schizandrin B inhibits the reaction [the compound results in increased expression of SDCBP2 mRNA] (PMID 31150632)
- schizandrin B inhibits the reaction [the compound results in increased expression of SDE2 mRNA] (PMID 31150632)
- schizandrin B inhibits the reaction [the compound results in decreased expression of SDF4 mRNA] (PMID 31150632)
- schizandrin B inhibits the reaction [the compound results in decreased expression of SDHA mRNA] (PMID 31150632)
- schizandrin B inhibits the reaction [the compound results in decreased expression of SDHD mRNA] (PMID 31150632)
- schizandrin B inhibits the reaction [the compound results in decreased expression of SDR42E1 mRNA] (PMID 31150632)
- schizandrin B inhibits the reaction [the compound results in decreased expression of SEBOX mRNA] (PMID 31150632)
- schizandrin B inhibits the reaction [the compound results in decreased expression of SEC14L2 mRNA] (PMID 31150632)
- schizandrin B inhibits the reaction [the compound results in decreased expression of SEC14L4 mRNA] (PMID 31150632)
- schizandrin B inhibits the reaction [the compound results in increased expression of SEC22B mRNA] (PMID 31150632)
- schizandrin B inhibits the reaction [the compound results in increased expression of SEC23B mRNA] (PMID 31150632)
- schizandrin B inhibits the reaction [the compound results in increased expression of SEC23IP mRNA] (PMID 31150632)
- schizandrin B inhibits the reaction [the compound results in increased expression of SEC24B mRNA] (PMID 31150632)
- schizandrin B inhibits the reaction [the compound results in decreased expression of SELENBP1 mRNA] (PMID 31150632)
- schizandrin B inhibits the reaction [the compound results in increased expression of SELP mRNA] (PMID 31150632)
- schizandrin B inhibits the reaction [the compound results in increased expression of SEMA3C mRNA] (PMID 31150632)
- schizandrin B inhibits the reaction [the compound results in increased expression of SEMA3F mRNA] (PMID 31150632)
- schizandrin B inhibits the reaction [the compound results in decreased expression of SEMA4G mRNA] (PMID 31150632)
- schizandrin B inhibits the reaction [the compound results in increased expression of SEMA7A mRNA] (PMID 31150632)
- schizandrin B inhibits the reaction [the compound results in decreased expression of SENP7 mRNA] (PMID 31150632)
- schizandrin B inhibits the reaction [the compound results in increased expression of SEPTIN11 mRNA] (PMID 31150632)
- schizandrin B inhibits the reaction [the compound results in decreased expression of SERHL2 mRNA] (PMID 31150632)
- schizandrin B inhibits the reaction [the compound results in increased expression of SERINC2 mRNA] (PMID 31150632)
- [the compound co-treated with Azathioprine] results in increased expression of SERPINA1 protein (PMID 8614026)
- schizandrin B inhibits the reaction [the compound results in decreased expression of SERPINA11 mRNA] (PMID 31150632)
- schizandrin B inhibits the reaction [the compound results in decreased expression of SERPINA3C mRNA] (PMID 31150632)
- schizandrin B inhibits the reaction [the compound results in increased expression of SERPINA3N mRNA] (PMID 31150632)
- schizandrin B inhibits the reaction [the compound results in decreased expression of SERPINA4 mRNA] (PMID 31150632)
- schizandrin B inhibits the reaction [the compound results in decreased expression of SERPINA6 mRNA] (PMID 31150632)
- schizandrin B inhibits the reaction [the compound results in decreased expression of SERPINA7 mRNA] (PMID 31150632)
- schizandrin B inhibits the reaction [the compound results in increased expression of SERPINB8 mRNA] (PMID 31150632)
- schizandrin B inhibits the reaction [the compound results in decreased expression of SERPIND1 mRNA] (PMID 31150632)
- pirfenidone inhibits the reaction [the compound results in increased expression of SERPINE1 mRNA] (PMID 12445421)
- Celecoxib promotes the reaction [the compound results in increased expression of SERPINH1 mRNA] (PMID 16420518)
- schizandrin B inhibits the reaction [the compound results in increased expression of SESN2 mRNA] (PMID 31150632)
- schizandrin B inhibits the reaction [the compound results in increased expression of SESTD1 mRNA] (PMID 31150632)

Compound: Carbon Tetrachloride (MeSH D002251)
